HmgQ regulon
Shewanella frigidimarina NCIMB 400, RegPrecise 3

Biological process: Tyrosine degradation
Effector: 4-hydroxyphenylpyruvate
Regulator family: LysR
Regulator locus tag: Sfri_2325
Regulog: HmgQ - Shewanellaceae
Regulator type: Transcription factor
Regulation mode: activator (repressor)
Size: 3 genes in 2 operons
Method: comparative genomics reconstruction; positions are relative to the first gene's start codon

Regulated operons:
- hmgQ. Site: ATCTATTTTTTAGAT at -66 (score 5.6). Genes: hmgQ (Sfri_2325): Tyrosine degradation transcriptional regulator, LysR family.
- hmgA-hpd. Site: ATCTAAAAAATAGAT at -168 (score 5.6). Genes: hmgA (Sfri_2326): Homogentisate 1,2-dioxygenase (EC 1.13.11.5); hpd (Sfri_2327): 4-hydroxyphenylpyruvate dioxygenase (EC 1.13.11.27).
